PTC7 (SGD:S000001118)
Organism: Saccharomyces cerevisiae S288C
Type: Gene Ontology causal activity model

Annotated activities:
- PTC7 acts in protein dephosphorylation [direct assay: PMID 23940037]
- PTC7 has phosphoprotein phosphatase activity [direct assay: PMID 23940037]
- PTC7 has protein serine/threonine phosphatase activity; occurs in mitochondrion [direct assay: PMID 23940037]
- PTC7 has protein serine/threonine phosphatase activity [direct assay: PMID 12220683]
Other statements:
- PTC7 (located in mitochondrion) [direct assay: PMID 11327310]
- PTC7 (located in nuclear envelope) [direct assay: PMID 19564484]